MNXR150356: homomethionine:2-oxo-acid aminotransferase

Reaction: L-homomethionine + 2-Oxo acid = 2-(5-methylsulfanyl)oxopentanoate + an L-alpha-amino acid
Not balanced or not checked.
Compounds:
- L-homomethionine (MNXM1371805; chebi:50708), C6H13NO2S, charge 0, SMILES CSCCC[C@H](N)C(=O)O
- 2-Oxo acid (MNXM730326; seedM:cpd11625), C2O3*, charge -1, SMILES [*]C(=O)C(=O)[O-]
- 2-(5-methylsulfanyl)oxopentanoate (MNXM2791; chebi:58815), C6H9O3S, charge -1, SMILES CSCCCC(=O)C(=O)[O-]
- an L-alpha-amino acid (MNXM381; chebi:59869), C2H4NO2*, charge 0, SMILES [*][C@H]([NH3+])C(=O)[O-]
EC numbers: 2.6.1.-

The same reaction in each source database:
- ModelSEED rxn14118 (homomethionine:2-oxo-acid aminotransferase; R08622): L-Amino acid + 2-Oxo-5-methylthiopentanoic acid = 2-Oxo acid + Homomethionine
